Organism: Pseudomonas aeruginosa PAO1
Source: PAMDB

## Proteins
Enoyl-[acyl-carrier-protein] reductase [NADH] (fabI, PA1806); 3-oxoacyl-[acyl-carrier-protein] synthase 1 (fabB, PA1609); 3-hydroxydecanoyl-[acyl-carrier-protein] dehydratase (fabA, PA1610); 3-oxoacyl-acyl carrier protein synthase II (fabF2, PA1373); Acyl carrier protein (acpP, PA2966)

## Metabolites
Hydrogen ion; Water; NADH; NADPH; NAD+; NADP+; Carbon dioxide

Pathway: fatty acid elongation -- saturated (FASYN-ELONG-PWY)